Tryptophan metabolism
Source: KEGG, through Pathway Commons. Organism: Homo sapiens.
Linked maps: Aminoacyl-tRNA biosynthesis; Benzoate degradation; Nicotinate and nicotinamide metabolism; Phenylalanine, tyrosine and tryptophan biosynthesis
Pathway Commons derived these pairs by rule from the database's reactions. Any PMIDs belong to those reactions, and may not test the pair.

Network:
AANAT catalyses a step that precedes the step catalysed by ASMT [PMID 7989373, 8397829, 8661026, 10722724, 20688166]; DLD [PMID 2365818, 3718468, 9621512, 10722724, 13084583]; DLST, IDO2, INMT, OGDH, OGDHL.
AFMID catalyses a step that precedes the step catalysed by DDC.
ALDH3A2 catalyses a step that precedes the step catalysed by AOX1, ASMT, KYAT1.
AOC1 catalyses a step that precedes the step catalysed by ALDH3A2 [PMID 2071588, 8920635, 9653080, 9884322, 9924972, 10344773 and 4 more]; AOC2, AOC3, AOX1, CYP1A2, DLD, IL4I1; MAOA [PMID 8144586, 11812236]; MAOB [PMID 8144586, 8920635, 9653080, 10344773, 12072962, 15035803 and 1 more].
AOC2 catalyses a step that precedes the step catalysed by ALDH3A2 [PMID 4156831, 8920635, 9653080, 9884322, 9924972, 15035803 and 3 more]; AOC3 [PMID 8920635, 9131641, 9653080, 11136547, 14715500, 15035803]; AOX1 [PMID 8920635, 9653080, 11134050, 11306106, 14709625, 15035803]; CYP1A2, DLD, IL4I1.
AOC3 catalyses a step that precedes the step catalysed by ALDH3A2 [PMID 4156831, 8920635, 9653080, 9884322, 9924972, 12586697 and 4 more]; AOX1 [PMID 8920635, 9653080, 11134050, 11306106, 14709625, 15035803]; CYP1A2, DLD, IL4I1.
AOX1 catalyses a step that precedes the step catalysed by ALDH3A2, AOC2, AOC3, CYP1A2, IL4I1, MAOA, MAOB; ASMT [PMID 7989373, 8397829, 8574683, 11306106].
ASMT catalyses a step that precedes the step catalysed by AANAT, IDO2, INMT; CYP1A2 [PMID 8397829, 15616152, 20688166].
CAT catalyses a step that precedes the step catalysed by AOC2, AOC3, AOX1, CYP1A2, IL4I1; MAOA [PMID 11435997, 26721607]; MAOB [PMID 11435997, 26721607, 30036687].
CYP1A2 catalyses a step that precedes the step catalysed by AOX1, IL4I1.
DDC catalyses a step that precedes the step catalysed by AOC1, AOC2, AOC3, IL4I1, INMT, WARS2; MAOA [PMID 1540578, 2590185, 2764901, 4091266, 6408492, 8211186 and 3 more]; MAOB [PMID 4091266, 16402116].
DLD catalyses a step that precedes the step catalysed by AANAT, DLST, KYAT1.
DLST catalyses a step that precedes the step catalysed by AANAT, DLD, KYAT1, OGDH, OGDHL.
IDO2 catalyses a step that precedes the step catalysed by AFMID [PMID 26687, 1907934, 8666386, 11469796, 12007602, 16477023 and 1 more].
IL4I1 catalyses a step that precedes the step catalysed by AOC2, AOC3, AOX1, CYP1A2, DDC, DLD, MAOA, MAOB, WARS2; KYAT1 [PMID 7883047].
INMT catalyses a step that precedes the step catalysed by ASMT.
KMO catalyses a step that precedes the step catalysed by KYAT1 [PMID 8908429, 9237672, 10559215, 13357462]; KYNU [PMID 9180257, 9237672, 10672018].
KYAT1 catalyses a step that precedes the step catalysed by DLD, DLST, OGDH, OGDHL; IL4I1 [PMID 7883047]; KMO [PMID 9237672, 10756023].
KYNU catalyses a step that precedes the step catalysed by AFMID, CAT, KMO, KYAT1.
MAOA catalyses a step that precedes the step catalysed by ALDH3A2 [PMID 3996536, 4156831, 8920635, 9653080, 9884322, 9924972 and 5 more]; AOC3 [PMID 8920635, 9131641, 9653080, 11136547, 11812236, 14715500 and 1 more]; AOX1 [PMID 8920635, 9653080, 11134050, 11306106, 11812236, 14709625 and 1 more]; CYP1A2, DLD, IL4I1.
MAOB catalyses a step that precedes the step catalysed by ALDH3A2 [PMID 3996536, 4156831, 8920635, 9653080, 9884322, 9924972 and 5 more]; AOC3 [PMID 8920635, 9131641, 9653080, 11136547, 14715500, 15035803 and 1 more]; AOX1 [PMID 8920635, 9653080, 11134050, 11306106, 14709625, 15035803 and 1 more]; CYP1A2, DLD, IL4I1.
Each of OGDH, OGDHL catalyses a step that precedes the step catalysed by AANAT, DLD, DLST, KYAT1.
S-Adenosyl-L-methionine is consumed under control of ASMT, INMT.
Each of 5-Hydroxy-N-formyl-kynurenine, N-formylanthranilic acid, N-Formylderivatives is consumed under control of AFMID.
Each of L-Formylkynurenine, L-alanine is consumed under control of KYNU.
acetoacetyl-CoA is consumed under control of EHHADH, HADH, HSD17B10, TUBA8.
coenzyme A is consumed under control of AANAT, DLD, DLST, OGDH, OGDHL.
acetyl-CoA is consumed under control of AANAT.
(S)-3-hydroxybutanoyl-CoA is consumed under control of EHHADH, HSD17B10, TUBA8; HADH [PMID 8687463, 10231530].
2-oxoadipic acid is consumed under control of DLD, DLST, OGDH, OGDHL.
3-hydroxyanthranilic acid is consumed under control of CAT, KYNU.
Each of L-glutamic acid, 4-(2-aminophenyl)-2,4-dioxobutanoic acid, 2-oxoglutaric acid is consumed under control of KYAT1.
Each of ammonia, 3-(indol-3-yl)pyruvic acid is consumed under control of IL4I1.
hydrogen peroxide is consumed under control of AOX1, IL4I1.
indole-3-acetic acid is consumed under control of ALDH3A2.
S-adenosyl-L-homocysteine is consumed under control of ASMT.
tryptamine is consumed under control of AOC1, AOC2, AOC3, DDC, INMT; MAOA, MAOB [PMID 26686552].
melatonin is consumed under control of ASMT, IDO2; CYP1A2 [PMID 15616152, 15626586, 15824912, 17565714, 22634058, 25623066].
L-tryptophan is consumed under control of DDC, IL4I1, WARS2.
L-kynurenine is consumed under control of KMO [PMID 9237672, 10672018]; KYAT1 [PMID 7883047, 8294935, 10756023, 13069505, 15016471, 15364907 and 2 more].
3-hydroxy-L-kynurenine is consumed under control of KMO; KYAT1 [PMID 8908429, 10559215, 13357462]; KYNU [PMID 9180257].
N-acetylserotonin is consumed under control of AANAT; ASMT [PMID 7989373, 8397829, 20688166].
5-hydroxy-L-tryptophan is consumed under control of IDO2.
indol-3-ylacetaldehyde is consumed under control of ALDH3A2 [PMID 9884322, 18983992, 18983993].
Each of 3-hydroxykynurenamine, 5-hydroxykynurenamine is consumed under control of AOC2, AOC3, MAOA, MAOB [PMID 8920635, 9653080, 15035803].
(5-hydroxyindol-3-yl)acetic acid is consumed under control of ALDH3A2, AOX1; ASMT [PMID 7989373, 8397829, 8574683].
serotonin is consumed under control of AANAT, IDO2, INMT.
tRNA(Trp) is consumed under control of WARS2.
5-hydroxy-L-kynurenine is consumed under control of DDC.
(5-hydroxyindol-3-yl)acetaldehyde is consumed under control of ALDH3A2; AOX1 [PMID 11306106].
S-Adenosyl-L-methionine is used to produce 5-methoxyindole-3-acetic acid, N-methylserotonin, N-methyltryptamine, S-adenosyl-L-homocysteine, melatonin.
5-Hydroxy-N-formyl-kynurenine is used to produce 5-hydroxy-L-kynurenine, formic acid.
L-Formylkynurenine is used to produce L-alanine, N-formylanthranilic acid.
acetoacetyl-CoA is used to produce (S)-3-hydroxybutanoyl-CoA.
coenzyme A is used to produce acetyl-CoA, glutaryl-CoA, serotonin.
acetyl-CoA is used to produce N-acetylserotonin, coenzyme A.
(S)-3-hydroxybutanoyl-CoA is used to produce acetoacetyl-CoA.
2-oxoadipic acid is used to produce glutaryl-CoA.
3-hydroxyanthranilic acid is used to produce 3-hydroxy-L-kynurenine, Cinnavalininate, hydrogen peroxide, superoxide.
Each of L-glutamic acid, 4-(2-aminophenyl)-2,4-dioxobutanoic acid is used to produce 2-oxoglutaric acid, L-kynurenine.
Each of ammonia, 3-(indol-3-yl)pyruvic acid is used to produce L-tryptophan.
hydrogen peroxide is used to produce (5-hydroxyindol-3-yl)acetaldehyde, L-tryptophan.
indole-3-acetic acid is used to produce indol-3-ylacetaldehyde.
S-adenosyl-L-homocysteine is used to produce N-acetylserotonin, S-Adenosyl-L-methionine.
tryptamine is used to produce L-tryptophan, N-methyltryptamine, S-adenosyl-L-homocysteine, ammonia, hydrogen peroxide, indol-3-ylacetaldehyde.
melatonin is used to produce N-acetylserotonin, S-Adenosyl-L-methionine; N-gamma-Acetyl-N-2-Formyl-5-Methoxykynurenamine [PMID 4814344, 12044950]; 6-hydroxymelatonin [PMID 12044950, 15616152].
L-tryptophan is used to produce adenosine 5'-monophosphate [PMID 911815, 1874447, 1998498, 2176490, 2785919, 3170595 and 23 more]; 3-(indol-3-yl)pyruvic acid, Trp-tRNA(Trp), ammonia, hydrogen peroxide, tryptamine.
L-kynurenine is used to produce L-glutamic acid; 3-hydroxy-L-kynurenine [PMID 9237672, 10672018]; 4-(2-aminophenyl)-2,4-dioxobutanoic acid [PMID 7883047, 8294935, 13069505, 15364907, 16376499, 18056995 and 1 more].
L-alanine is used to produce 3-hydroxy-L-kynurenine.
3-hydroxy-L-kynurenine is used to produce 3-hydroxyanthranilic acid, L-alanine [PMID 9180257]; L-glutamic acid, L-kynurenine; 4-(2-amino-3-hydroxyphenyl)-2,4-dioxobutanoic acid [PMID 13357462].
N-acetylserotonin is used to produce acetyl-CoA, serotonin; S-adenosyl-L-homocysteine [PMID 8397829]; melatonin [PMID 7989373, 8397829].
5-hydroxy-L-tryptophan is used to produce 5-Hydroxy-N-formyl-kynurenine.
indol-3-ylacetaldehyde is used to produce indole-3-acetic acid.
3-hydroxykynurenamine is used to produce ammonia; hydrogen peroxide, quinoline-4,8-diol [PMID 8920635, 9653080, 15035803].
(5-hydroxyindol-3-yl)acetic acid is used to produce 5-methoxyindole-3-acetic acid, S-adenosyl-L-homocysteine [PMID 7989373, 8397829, 8574683]; (5-hydroxyindol-3-yl)acetaldehyde [PMID 8155713, 8605195].
5-hydroxykynurenamine is used to produce ammonia; hydrogen peroxide, quinoline-4,6-diol [PMID 8920635, 9653080, 15035803].
serotonin is used to produce N-acetylserotonin, N-methylserotonin, S-adenosyl-L-homocysteine, coenzyme A, formyl-5-hydroxykynurenamine.
tRNA(Trp) is used to produce Trp-tRNA(Trp), adenosine 5'-monophosphate.
2-oxoglutaric acid is used to produce 4-(2-amino-3-hydroxyphenyl)-2,4-dioxobutanoic acid, 4-(2-aminophenyl)-2,4-dioxobutanoic acid, L-glutamic acid.
5-hydroxy-L-kynurenine is used to produce 5-hydroxykynurenamine.
N-formylanthranilic acid is used to produce anthranilic acid, formic acid.
(5-hydroxyindol-3-yl)acetaldehyde is used to produce hydrogen peroxide [PMID 11306106]; (5-hydroxyindol-3-yl)acetic acid [PMID 8155713, 8605195, 8778744, 11306106, 17010132].
AANAT controls production of acetyl-CoA, coenzyme A, serotonin; N-acetylserotonin [PMID 8661026, 10722724].
AFMID controls production of 5-hydroxy-L-kynurenine, anthranilic acid, formic acid.
ALDH3A2 controls production of (5-hydroxyindol-3-yl)acetaldehyde, (5-hydroxyindol-3-yl)acetic acid, indol-3-ylacetaldehyde, indole-3-acetic acid.
AOC1 controls production of ammonia [PMID 19764817]; hydrogen peroxide [PMID 2051998, 3111885, 7040832, 8144586, 8920635, 9119395 and 11 more]; indol-3-ylacetaldehyde [PMID 8920635, 9653080, 9924972, 15035803].
AOC2 controls production of ammonia [PMID 17400359, 19588076]; hydrogen peroxide [PMID 4156831, 8255365, 8920635, 9653080, 9924972, 10389141 and 7 more]; indol-3-ylacetaldehyde [PMID 8920635, 9653080, 9924972, 15035803]; quinoline-4,6-diol, quinoline-4,8-diol [PMID 8920635, 9653080, 15035803].
AOC3 controls production of ammonia [PMID 9653080, 16081681, 17400359, 19588076]; hydrogen peroxide [PMID 2051998, 3111885, 4156831, 7040832, 8255365, 8920635 and 19 more]; indol-3-ylacetaldehyde [PMID 8920635, 9653080, 9924972, 15035803]; quinoline-4,6-diol, quinoline-4,8-diol [PMID 8920635, 9653080, 15035803].
AOX1 controls production of hydrogen peroxide [PMID 43154, 6380540, 11050152, 11306106, 14709625, 22279051]; (5-hydroxyindol-3-yl)acetic acid [PMID 11306106]; (5-hydroxyindol-3-yl)acetaldehyde.
ASMT controls production of N-acetylserotonin, S-Adenosyl-L-methionine; 5-methoxyindole-3-acetic acid, S-adenosyl-L-homocysteine [PMID 7989373, 8397829, 8574683]; melatonin [PMID 7989373, 8397829, 20688166].
CAT controls production of hydrogen peroxide [PMID 7491977, 9825118, 11297530, 11641398, 18930813, 19231354 and 6 more]; Cinnavalininate, superoxide.
CYP1A2 controls production of 6-hydroxymelatonin [PMID 15616152].
DDC controls production of 5-hydroxykynurenamine, L-tryptophan, tryptamine.
Each of DLD, DLST, OGDH, OGDHL controls production of glutaryl-CoA.
Each of EHHADH, HADH, HSD17B10, TUBA8 controls production of (S)-3-hydroxybutanoyl-CoA, acetoacetyl-CoA.
IDO2 controls production of 5-Hydroxy-N-formyl-kynurenine, N-gamma-Acetyl-N-2-Formyl-5-Methoxykynurenamine, formyl-5-hydroxykynurenamine.
IL4I1 controls production of ammonia, hydrogen peroxide [PMID 17356132]; 3-(indol-3-yl)pyruvic acid, L-tryptophan.
INMT controls production of N-methylserotonin, N-methyltryptamine, S-adenosyl-L-homocysteine.
KMO controls production of L-kynurenine; 3-hydroxy-L-kynurenine [PMID 9237672, 10672018].
KYAT1 controls production of 2-oxoglutaric acid, L-glutamic acid; L-kynurenine [PMID 10756023]; 4-(2-aminophenyl)-2,4-dioxobutanoic acid [PMID 7883047, 8294935, 13069505, 15364907, 16376499, 19338303]; 4-(2-amino-3-hydroxyphenyl)-2,4-dioxobutanoic acid [PMID 13357462].
KYNU controls production of 3-hydroxyanthranilic acid, L-alanine [PMID 9180257]; 3-hydroxy-L-kynurenine, N-formylanthranilic acid.
MAOA controls production of ammonia [PMID 4398930, 6408492, 8211186, 8515683]; hydrogen peroxide [PMID 2764901, 3996536, 4156831, 4398930, 6408492, 8211186 and 12 more]; indol-3-ylacetaldehyde [PMID 8920635, 9653080, 9924972, 15035803, 26686552]; quinoline-4,6-diol, quinoline-4,8-diol [PMID 8920635, 9653080, 15035803].
MAOB controls production of ammonia [PMID 4016087, 6788990]; hydrogen peroxide [PMID 3996536, 4016087, 4156831, 6788990, 8255365, 8920635 and 9 more]; indol-3-ylacetaldehyde [PMID 8920635, 9653080, 9924972, 15035803, 16402116, 26686552]; quinoline-4,6-diol, quinoline-4,8-diol [PMID 8920635, 9653080, 15035803].
WARS2 controls production of Trp-tRNA(Trp), adenosine 5'-monophosphate.
S-Adenosyl-L-methionine reacts with (5-hydroxyindol-3-yl)acetic acid, N-acetylserotonin, serotonin, tryptamine.
coenzyme A reacts with 2-oxoadipic acid, N-acetylserotonin.
acetyl-CoA reacts with serotonin.
3-hydroxyanthranilic acid reacts with L-alanine.
L-glutamic acid reacts with 4-(2-aminophenyl)-2,4-dioxobutanoic acid.
ammonia reacts with 3-(indol-3-yl)pyruvic acid, hydrogen peroxide.
hydrogen peroxide reacts with (5-hydroxyindol-3-yl)acetic acid, 3-(indol-3-yl)pyruvic acid.
carbon dioxide reacts with tryptamine.
S-adenosyl-L-homocysteine reacts with melatonin.
L-tryptophan reacts with tRNA(Trp).
Each of L-kynurenine, 3-hydroxy-L-kynurenine reacts with 2-oxoglutaric acid.

Genes (28): AANAT, AFMID, ALDH3A2, AOC1, AOC2, AOC3, AOX1, ASMT, CAT, CYP1A2, DDC, DLD, DLST, EHHADH, HADH, HSD17B10, IDO2, IL4I1, INMT, KMO, KYAT1, KYNU, MAOA, MAOB, OGDH, OGDHL, TUBA8, WARS2
Small molecules (52): (5-hydroxyindol-3-yl)acetaldehyde; (5-hydroxyindol-3-yl)acetic acid; (S)-3-hydroxybutanoyl-CoA; 2-oxoadipic acid; 2-oxoglutaric acid; 3-(indol-3-yl)pyruvic acid; 3-hydroxy-L-kynurenine; 3-hydroxyanthranilic acid; 3-hydroxykynurenamine; 4-(2-amino-3-hydroxyphenyl)-2,4-dioxobutanoic acid; 4-(2-aminophenyl)-2,4-dioxobutanoic acid; 5-Hydroxy-N-formyl-kynurenine; 5-hydroxy-L-kynurenine; 5-hydroxy-L-tryptophan; 5-hydroxykynurenamine; 5-methoxyindole-3-acetic acid; 6-hydroxymelatonin; Cinnavalininate; L-Formylkynurenine; L-alanine; L-glutamic acid; L-kynurenine; L-tryptophan; N-Formylderivatives; N-acetylserotonin; N-formylanthranilic acid; N-gamma-Acetyl-N-2-Formyl-5-Methoxykynurenamine; N-methylserotonin; N-methyltryptamine; S-Adenosyl-L-methionine; S-adenosyl-L-homocysteine; Trp-tRNA(Trp); acetoacetyl-CoA; acetyl-CoA; adenosine 5'-monophosphate; ammonia; anthranilic acid; carbon dioxide; coenzyme A; formic acid; formyl-5-hydroxykynurenamine; glutaryl-CoA; hydrogen peroxide; indol-3-ylacetaldehyde; indole-3-acetic acid; melatonin; quinoline-4,6-diol; quinoline-4,8-diol; serotonin; superoxide; tRNA(Trp); tryptamine